Subunit: NLGN4X
Organism: Homo sapiens

Complexes listed under this subunit:
1. NLGN4X x2 [PDB; PDB:3be8]